22q11.2 distal CNV
Organism: Homo sapiens. WikiPathways WP5546.
Classified as: chromosome 22q11.2 deletion syndrome, distal; genetic disease

This is the molecular pathway around the 22q11.2 distal copy number variation (CNV). For the more common proximal CNV, please see WP4657.

Steps of the pathway:
- TOP3B binds TDRD3:TDRD3-TOP3B type IA topoisomerase complex:TOP3B complex (PMID 35748872)
- TDRD3:TDRD3-TOP3B type IA topoisomerase complex:TOP3B complex leads to Alter DNA and RNA topology (PMID 35748872)
- YPEL1 leads to Involved in craciofacial development (dashed line; PMID 11473580)
- MAPK1 leads to [MAPK signaling pathway] (PMID 11942415)
- YDJC is converted to YDJC {U} (stimulated by CDC16; PMID 31485224)
- CCDC116 leads to Unknown function
- PPIL2 binds SNRNP200:CRNKL1:SRRM2:PLRG1:SF3A3:SNRPB2:SF3A1:RNF113A:CWC15:SF3A2:AQR:PPIL4:PHF5A:SF3B5:PPIL1:RBM22:XAB2:SNRPD2:DHX16:SF3B3:SNRPE:SF3B4:SNRPF:EFTUD2:SNRPD1:SNRPB:SNRPD3:CWC22:CDC5L:BUD31:PRPF8:SNRNP40:PPIE:SNRPG:SNW1:SF3B2:PPIL2:SNRPA1:SF3B1:Major Spliceosomal B-act-II complex complex (PMID 29361316)
- CAMK1 {P} is converted to CAMK1 (stimulated by PPM1F; PMID 11726284)
- UBA1 stimulates UBE2L3 (PMID 34199813)
- UBE2L3 binds RNF19B (PMID 16709802)
- UBE2L3 stimulates NEDD4 (PMID 19240029)
- UBE2L3 stimulates PRKN (PMID 19240024)
- UBE2L3 stimulates ARIH1 (PMID 21532592)
- UBE2L3 binds CBL (PMID 10966114)
- UBE2L3 binds UBE3A (PMID 16142244)
- XBP1 stimulates SDF2L1 (PMID 30814508)
- SDF2L1 binds LRP4 (from SIGNOR - Not sure of the validity of the reference; PMID 24140340)
- SDF2L1 binds CANX:ERP29:HSPA5:PDIA2:PPIB:CALR:DNAJB11:SDF2L1:CABP1:HYOU1:PDIA4:HSP90B1:UGGT1 complex (PMID 12475965)
- CANX:ERP29:HSPA5:PDIA2:PPIB:CALR:DNAJB11:SDF2L1:CABP1:HYOU1:PDIA4:HSP90B1:UGGT1 complex leads to Folding of nascent protein (PMID 12475965)
- UBA6 stimulates UBE2L3 (PMID 34199813)
- ATF6 stimulates SDF2L1 (PMID 30814508)
- CAMK2A {P} is converted to CAMK2A (stimulated by PPM1F; PMID 15140879)
- PTPA is converted to PTPA {U} (stimulated by YDJC; PMID 31485224)
- PTPA inhibits MAPK1 (PMID 31485224)
- CAMK4 {P} is converted to CAMK4 (stimulated by PPM1F; PMID 11726284)
- CHEK1 {P} is converted to CHEK1 (stimulated by PPM1F; PMID 31944151)
- PAK1 {P} is converted to PAK1 (stimulated by PPM1F; PMID 20016286)
- PAK1 inhibits [Apoptosis] (PMID 28906490)
- PAK2 {P} is converted to PAK2 (stimulated by PPM1F; PMID 20016286)
- VPREB1 binds Pre-BCR Complex:CD79B:IGLL1:CD79A:VPREB1 complex (PMID 30498490)
- ZNF280B stimulates MDM2 (PMID 24236047)
- MDM2 inhibits TP53 (PMID 35563397)
- PRAME -> PRAME (transcription/translation) (inhibited by SOX9; PMID 19273910)
- PRAME binds ELOC:E3 ubiquitin ligase complex:ELOB:PRAME:RBX1:CUL2 complex (PMID 26138980)
- ELOC:E3 ubiquitin ligase complex:ELOB:PRAME:RBX1:CUL2 complex leads to Degradtion of target protein (PMID 26138980)
- GGTLC2 leads to Regulation of glutathione metabolism (dashed line)
- IGLL5 leads to Involved in early B-cell development (PMID 33538776)
- RSPH14 binds RSPH3:RSPH6A:RSPH9:DYDC1:NME5:DNAJB13:PPIL6:AK8:ROPN1L:RSPH14:DYNLL1:IQUB:Radial Spoke Complex complex (PMID 39849482)
- RAB36 binds RILP (requires GTP; dashed line; PMID 22637480)
- RILP leads to Clustering of LAMP1-positive Lysosomes (PMID 22637480)
- GNAZ leads to [G Protein Signalling] (PMID 12865075)
- BCR leads to [Transcriptional regulation of memory B cell differentiation] (PMID 30090624)
- RPS14 is converted to RPS14 {U} (inhibited by ZNF280A; PMID 36059657)
- RPS14 {U} binds RPS11:RPS29:RACK1:RPS15A:RPS5:RPS3:RPS9:RPS8:RPS13:RPS3A:RPS18:RPS16:RPS14:RPS28:RPS25:RPS23:RPS20:RPS26:RPSA:RPS7:RPS10:RPS19:RPS24:RPS12:RPS6:RPS27A:FAU:RPS17:RPS15:RPS2:RPS21:40S cytosolic small ribosomal subunit complex (PMID 23636399)

Gene products (142): SNRNP200, CRNKL1, SRRM2, PLRG1, SF3A3, SNRPB2, SF3A1, RNF113A, CWC15, SF3A2, AQR, PPIL4, PHF5A, SF3B5, PPIL1, RBM22, XAB2, SNRPD2, DHX16, SF3B3, SNRPE, SF3B4, SNRPF, EFTUD2, SNRPD1, SNRPB, SNRPD3, CWC22, CDC5L, BUD31, PRPF8, SNRNP40, PPIE, SNRPG, SNW1, SF3B2, PPIL2, SNRPA1, SF3B1, RSPH3, RSPH6A, RSPH9, DYDC1, NME5, DNAJB13, PPIL6, AK8, ROPN1L, RSPH14, DYNLL1, IQUB, RPS11, RPS29, RACK1, RPS15A, RPS5, RPS3, RPS9, RPS8, RPS13, RPS3A, RPS18, RPS16, RPS14, RPS28, RPS25, RPS23, RPS20, RPS26, RPSA, RPS7, RPS10, RPS19, RPS24, RPS12, RPS6, RPS27A, FAU, RPS17, RPS15, RPS2, RPS21, CANX, BCR, XBP1, ERP29, PRAME, CDC16, CCDC116, ELOC, MDM2, UBE2L3, HSPA5, IGLL5, ZNF280B, ARIH1, MAPK1, CBL, PRKN, UBE3A, PDIA2, SDF2L1, UBA1, ATF6, CD79B, PPIB, GGTLC2, CALR, RILP, IGLL1, DNAJB11, RAB36, RNF19B, UBA6, TP53, CABP1, YPEL1, NEDD4, HYOU1, PTPA, LRP4, VPREB1, SOX9, GNAZ, PDIA4, HSP90B1, UGGT1, CD79A, ZNF280A, YDJC, PAK1, TOP3B, TDRD3, CAMK1, PAK2, CAMK4, CHEK1, CAMK2A, PPM1F, ELOB, RBX1, CUL2

Small molecules: GTP (CHEBI:37565)

Linked pathways: G Protein Signalling; MAPK signaling pathway; Transcriptional regulation of memory B cell differentiation; Apoptosis
Diagram labels: chr22:21,920,127; chr22:23,653,646
References:
- Zhang W et al. (2002) MAPK signal pathways in the regulation of cell proliferation in mammalian cells. Cell Res. PMID 11942415
- Susila A et al. (2010) The POPX2 phosphatase regulates cancer cell motility and invasiveness. Cell Cycle. PMID 20016286
- Offermanns S (2003) G-proteins as transducers in transmembrane signalling. Prog Biophys Mol Biol. PMID 12865075
- Sasako T et al. (2019) Hepatic Sdf2l1 controls feeding-induced ER stress and regulates metabolism. Nat Commun. PMID 30814508
- Winkler TH et al. (2018) The Role of the Pre-B Cell Receptor in B Cell Development, Repertoire Selection, and Tolerance. Front Immunol. PMID 30498490
- Damek-Poprawa M et al. (2009) Melanoregulin (MREG) modulates lysosome function in pigment epithelial cells. J Biol Chem. PMID 19240024
- Takeuchi M et al. (2001) Identification and characterization of CaMKP-N, nuclear calmodulin-dependent protein kinase phosphatase. J Biochem. PMID 11726284
- Fortier JM et al. (2006) NK lytic-associated molecule, involved in NK cytotoxic function, is an E3 ligase. J Immunol. PMID 16709802
- Wenzel DM et al. (2011) UBCH7 reactivity profile reveals parkin and HHARI to be RING/HECT hybrids. Nature. PMID 21532592
- Harvey BP et al. (2004) Regulation of the multifunctional Ca2+/calmodulin-dependent protein kinase II by the PP2C phosphatase PPM1F in fibroblasts. J Biol Chem. PMID 15140879
- Passeron T et al. (2009) Upregulation of SOX9 inhibits the growth of human and mouse melanomas and restores their sensitivity to retinoic acid. J Clin Invest. PMID 19273910
- Yam-Puc JC et al. (2018) Role of B-cell receptors for B-cell development and antigen-induced differentiation. F1000Res. PMID 30090624
- Hu T et al. (2025) IQUB mutation induces radial spoke 1 deficiency causing asthenozoospermia with normal sperm morphology in humans and mice. Cell Commun Signal. PMID 39849482
- Gao S et al. (2013) Zinc Finger 280B regulates sGCα1 and p53 in prostate cancer cells. PLoS One. PMID 24236047
- Tull TJ et al. (2021) Human marginal zone B cell development from early T2 progenitors. J Exp Med. PMID 33538776
- Abbas T et al. (2009) p21 in cancer: intricate networks and multiple activities. Nat Rev Cancer. PMID 19440234
- Meunier L et al. (2002) A subset of chaperones and folding enzymes form multiprotein complexes in endoplasmic reticulum to bind nascent proteins. Mol Biol Cell. PMID 12475965
- Bui QT et al. (2021) Ubiquitin-Conjugating Enzymes in Cancer. Cells. PMID 34199813
- Su S et al. (2022) A dual-activity topoisomerase complex regulates mRNA translation and turnover. Nucleic Acids Res. PMID 35748872
- Anger AM et al. (2013) Structures of the human and Drosophila 80S ribosome. Nature. PMID 23636399
- Haselbach D et al. (2018) Structure and Conformational Dynamics of the Human Spliceosomal B(act) Complex. Cell. PMID 29361316
- Zheng N et al. (2000) Structure of a c-Cbl-UbcH7 complex: RING domain function in ubiquitin-protein ligases. Cell. PMID 10966114
- Eletr ZM et al. (2005) E2 conjugating enzymes must disengage from their E1 enzymes before E3-dependent ubiquitin and ubiquitin-like transfer. Nat Struct Mol Biol. PMID 16142244
- Farlie P et al. (2001) Ypel1: a novel nuclear protein that induces an epithelial-like morphology in fibroblasts. Genes Cells. PMID 11473580
- Tian B et al. (2022) Downregulation of ZNF280A inhibits proliferation and tumorigenicity of colorectal cancer cells by promoting the ubiquitination and degradation of RPS14. Front Oncol. PMID 36059657
- Weng T et al. (2017) POPX2 phosphatase regulates apoptosis through the TAK1-IKK-NF-κB pathway. Cell Death Dis. PMID 28906490
- Koo N et al. (2022) Therapeutics Targeting p53-MDM2 Interaction to Induce Cancer Cell Death. Int J Mol Sci. PMID 35563397
- Kim PR et al. (2020) Phosphatase POPX2 interferes with cell cycle by interacting with Chk1. Cell Cycle. PMID 31944151
- Nottingham RM et al. (2012) RUTBC2 protein, a Rab9A effector and GTPase-activating protein for Rab36. J Biol Chem. PMID 22637480
- Uchiki T et al. (2009) The ubiquitin-interacting motif protein, S5a, is ubiquitinated by all types of ubiquitin ligases by a mechanism different from typical substrate recognition. J Biol Chem. PMID 19240029
- Kim EJ et al. (2019) YDJC Induces Epithelial-Mesenchymal Transition via Escaping from Interaction with CDC16 through Ubiquitination of PP2A. J Oncol. PMID 31485224
- Lin HC et al. (2015) SELENOPROTEINS. CRL2 aids elimination of truncated selenoproteins produced by failed UGA/Sec decoding. Science. PMID 26138980
- Hoshi T et al. (2013) Mesdc2 plays a key role in cell-surface expression of Lrp4 and postsynaptic specialization in myotubes. FEBS Lett. PMID 24140340
- Guo Q et al. (2025) Effect of extracellular vesicle ZNF280B derived from lung cancer stem cells on lung cancer progression. Cancer Biol Ther. PMID 39819193